RAB4A: pathway-derived functional interactions
Reactome functional interaction network. Organism: Homo sapiens.

- RAB4A acts on [activation] ARF6, CRK, CRKL, GAB1, GGA3, GRB2, HGF, MET.
- RAB4A is acted on by [activation] PRKCA, TBC1D16.
- RAB4A is functionally linked, without direction, to [same complex, shared input] KIF3A, KIF3B, KIFAP3, RAB14, RAB5A, RUFY1.